PLCB1
Type: protein
Organism: Homo sapiens
Identifier: Q9NQ66
Protein name: 1-phosphatidylinositol 4,5-bisphosphate phosphodiesterase beta-1

Targets:
1. PLCB1 up-regulates GNA11 by binding. PMID 1322796
2. PLCB1 up-regulates the quantity of 1,2-diacyl-sn-glycerol (small molecule) by chemical modification. PMID 23880553
3. PLCB1 up-regulates the quantity of 1D-myo-inositol 1,4,5-trisphosphate (small molecule) by chemical modification. PMID 23880553